MNXR136855: 3oxoacyl-coa thiolase (c14:1(c5))

Reaction: cis-3-oxotetradec-4-enoyl-coa (MNXM10998) + CoA (MNXM727276) = (3Z)-dodecenoyl-CoA (MNXM1103969) + acetyl-CoA (MNXM1104266)
Not balanced or not checked.
Compounds:
- cis-3-oxotetradec-4-enoyl-coa (MNXM10998; seedM:cpd16615)
- CoA (MNXM727276; chebi:57287), C21H32N7O16P3S, charge -4, SMILES CC(C)(COP(=O)([O-])OP(=O)([O-])OC[C@H]1O[C@@H](N2C=NC3=C2N=CN=C3N)[C@H](O)[C@@H]1OP(=O)([O-])[O-])[C@@H](O)C(=O)NCCC(=O)NCCS
- (3Z)-dodecenoyl-CoA (MNXM1103969; chebi:58543), C33H52N7O17P3S, charge -4, SMILES CCCCCCCC/C=C\CC(=O)SCCNC(=O)CCNC(=O)[C@H](O)C(C)(C)COP(=O)([O-])OP(=O)([O-])OC[C@H]1O[C@@H](N2C=NC3=C2N=CN=C3N)[C@H](O)[C@@H]1OP(=O)([O-])[O-]
- acetyl-CoA (MNXM1104266; chebi:57288), C23H34N7O17P3S, charge -4, SMILES CC(=O)SCCNC(=O)CCNC(=O)[C@H](O)C(C)(C)COP(=O)([O-])OP(=O)([O-])OC[C@H]1O[C@@H](N2C=NC3=C2N=CN=C3N)[C@H](O)[C@@H]1OP(=O)([O-])[O-]

The same reaction in each source database:
- ModelSEED rxn12269 (3oxoacyl-coa thiolase (c14:1(c5)); C14:1(C5)-3OXOCOA-THIOLASE-RXN): CoA + cis-3-oxotetradec-4-enoyl-coa = Acetyl-CoA + (3Z)-Dodecenoyl-CoA
